PTA1 (SGD:S000000041)
Organism: Saccharomyces cerevisiae S288C
Type: Gene Ontology causal activity model

Annotated activities:
- PTA1 acts in termination of RNA polymerase II transcription, poly(A)-coupled [PMID 12819204]
- PTA1 acts in tRNA processing [PMID 1508188]
Other statements:
- PTA1 (contributes to RNA binding) [PMID 10523662]
- PTA1 (part of mRNA cleavage and polyadenylation specificity factor complex) [PMID 12819204]